# The Lactococcus lactis Phage r1t Holin (r1t Holin) Family (TC 1.E.18)

Transporter Classification Database family. Class 1: Channels/Pores; subclass 1.E: Holins. 15 transport systems.

1.E.18.1.1  The L. lactis phage r1t holin, Orf49
  Example: Orf49 holin of L. lactis phage r1t (spQ38134) [Firmicute phage]
  Protein: Q38134 - Holin - Lactococcus phage r1t (Bacteriophage r1t) - 2 TMS - Host membrane / Multi-pass membrane protein
  PMIDs: 8730875

1.E.18.1.2  The Mycobacteriophage Ms6 hol gene product, Gp4. May be an antiholin, counteracting the effect of the holin Gp5 (Catalão et al. 2011).
  Example: gp4 of Mycobacteriophage Ms6 [Actinobacterial phage]
  Protein: Q9G047 - Hol - Mycobacterium phage Ms6 - 2 TMS - Membrane / Multi-pass membrane protein
  PMIDs: 12003945

1.E.18.1.3  Protein of unknown function
  Example: Uncharacterized protein of Anaerostipes caccae (67 aas) [Firmicutes]
  Protein: B0MAX8 - Uncharacterized protein - Anaerostipes caccae DSM 14662 - 2 TMS

1.E.18.1.4  Holin
  Example: Holin of Corynebacterium ulcerans [Actinobacteria]
  Protein: I7H2G5 - Putative membrane protein - Corynebacterium ulcerans 0102 - 2 TMS

1.E.18.1.5  Putative holin, gp37
  Example: gp37 of mycobacterial phage Che9d [Actinobacterial phage]
  Protein: Q855S6 - Gp37 - Mycobacterium phage Che9d

1.E.18.1.6  Putative holin
  Example: Putative holin of Propionibacterium acnes [Actinobacteria]
  Protein: F1TVG1 - Putative uncharacterized protein - Propionibacterium acnes HL096PA2 - 2 TMS

1.E.18.1.7  Putative holin
  Example: Putative holin of Renibacterium salmoninarium [Actinobacteria]
  Protein: A9WPU4 - Putative uncharacterized protein - Renibacterium salmoninarum (strain ATCC 33209 / DSM 20767 / JCM 11484 / NBRC 15589 / NCIMB 2235) - 2 TMS

1.E.18.1.8  Putative holin
  Example: Putative holin of Eubacterium saphenum [Firmicutes]
  Protein: C7GYR9 - Putative uncharacterized protein - Eubacterium saphenum ATCC 49989 - 1 TMS

1.E.18.1.9  Uncharacterized 4 TMS holin of 168 aas with two 2 TMS repeats.
  Example: UP of Rhodococcus opacus
  Protein: K8XN39 - Uncharacterized protein - Rhodococcus opacus M213 - 4 TMS

1.E.18.1.10  Putative holin, GP2, of 135 aas and 4 TMSs
  Example: Putative holin of Rhodococcus phage E3
  Protein: M9MU75 - Putative holin - Rhodococcus phage E3 - 4 TMS

1.E.18.1.11  Putative holin of 80 aas and 2 TMSs
  Example: Holin of Agrococcus pavilionesis
  Protein: ERG63474 - ERG63474.1 holin - Agrococcus pavilionensis RW1 - 2 TMS

1.E.18.1.12  Holin of 78 aas and 2 TMSs.
  Example: Holin of uncultured Methanobrevibacter sp.
  Protein: WP_298535700.1 - holin - uncultured Methanobrevibacter sp. - 2 TMS

1.E.18.1.13  
  Substrates: protein polypeptide chain
  Protein: WP_366940076.1

1.E.18.2.1  
  Substrates: molecule

1.E.18.7.2  
  Substrates: protein polypeptide chain